Organism: Nitratiruptor sp. (strain SB155-2)

Sub-pathway: pyridoxine 5'-phosphate from D-erythrose 4-phosphate
Step 5 of 5: Pyridoxine 5'-phosphate synthase, gene pdxJ (NIS_1086), UniProt A6Q3Y6, EC 2.6.99.2
  3-amino-2-oxopropyl phosphate + 1-deoxy-D-xylulose 5-phosphate = pyridoxine 5'-phosphate + phosphate + 2 H2O + H(+) [RHEA:15265]
  Location: Cytoplasm
  Function: Catalyzes the complicated ring closure reaction between the two acyclic compounds 1-deoxy-D-xylulose-5-phosphate (DXP) and 3-amino-2-oxopropyl phosphate (1-amino-acetone-3-phosphate or AAP) to form pyridoxine 5'-phosphate (PNP) and inorganic phosphate.
  Evidence for the pathway: by sequence model

Pathway: pyridoxine 5'-phosphate biosynthesis (cofactor biosynthesis) in Nitratiruptor sp. (strain SB155-2).
